Pathway figure: The principal signaling events occurring during fluid shear stress in bone cells
Paper: Flow-induced mechanotransduction in skeletal cells. Roberta Alfieri, et al. Biophys Rev. 2019 Oct;11(5):729-743. PMC6815304, Fig. 3
Candidate Homo sapiens genes, from OCR of the figure and alias matching: SRC, RHO, CDH2, CTNNB1, MTOR, GSK3B, RUNX2, MMP13, SOST

Caption: Schematic representation of the principal signaling events occurring during fluid shear stress in bone cells. The signalling cascades through which the mechanical stress impacts at molecular level is reported. The MAPK/FAK signaling (orange and pink respectively), RhoA-ROCK pathway (blue), calcium and beta-catenin signaling (green and red respectively) activated after fluid shear stress have the main effects at transcriptional level into the nucleus. As reported in the figure, these pathways up- (red arrows) or down- (blue arrows) regulate the expression of genes having a crucial role in bone physiology, and genes encoding for transcription factors (reported in light blue)
